Pathway figure: Wnt-mediated regulation of drug resistance
Paper: Wnt pathway is involved in 5-FU drug resistance of colorectal cancer cells. Lingfeng He, et al. Exp Mol Med. 2018 Aug;50(8):101. PMC6093888, F7

Caption: A schematic representation showing that the p53 pathway is normal and responsive to proapoptotic reagents such as 5-FU in HCT-8 cells, but in 5-FU-resistant colorectal cancer cells (HCT-8R) with a wild-type p53 pathway, the Wnt pathway suppresses CHK1-induced cell cycle arrest and apoptosis through inhibition of the CHK1 pathway, which phosphorylates and stabilizes p53. H3K14ac modification plays a critical role in the Wnt-mediated regulation of drug resistance
